MNXR131754: dipeptidyl-peptidase IV

Reaction: glycyl-L-proline 2-naphthylamide (MNXM167865) + H2O (WATER) = glycyl-L-proline (MNXM727167) + 2-naphthylamine (MNXM9865)
Mass and charge balanced.
Compounds:
- glycyl-L-proline 2-naphthylamide (MNXM167865; chebi:90735), C17H19N3O2, charge 0, SMILES NCC(=O)N1CCC[C@H]1C(=O)NC1=CC=C2C=CC=CC2=C1
- H2O (WATER; mnx:WATER), H2O, charge 0, SMILES [H]O[H]
- glycyl-L-proline (MNXM727167; chebi:73779), C7H12N2O3, charge 0, SMILES [NH3+]CC(=O)N1CCC[C@H]1C(=O)[O-]
- 2-naphthylamine (MNXM9865; chebi:27878), C10H9N, charge 0, SMILES NC1=CC=C2C=CC=CC2=C1
EC numbers: 3.4.14.5 (dipeptidyl-peptidase IV)

The same reaction in each source database:
- SABIO-RK 13105: H2O + Gly-Pro-2-naphthylamide = 2-Naphthylamine + Gly-Pro
